EC 2.8.3.22: succinyl-CoA-L-malate CoA-transferase (BRENDA)
KEGG pathways: C5-Branched dibasic acid metabolism; Microbial metabolism in diverse environments
MetaCyc pathways: 3-hydroxypropanoate cycle; itaconate degradation

Protein:
- Chloroflexus aurantiacus, Chloroflexus aurantiacus DSM Z 636 [Friedmann 2006]

Reaction and mechanism:
- succinyl-CoA + (S)-citramalate = succinate + (S)-citramalyl-CoA ((2)); Chloroflexus aurantiacus [Friedmann 2006]
- succinyl-CoA + (S)-malate = succinate + (S)-malyl-CoA ((1)); Chloroflexus aurantiacus [Friedmann 2006]

Natural substrates and products:
- succinyl-CoA + (S)-malate <=> succinate + (S)-malyl-CoA (the enzyme is part of the 3-hydroxypropanoate cycle for carbon assimilation); Chloroflexus aurantiacus, Chloroflexus aurantiacus DSM Z 636 [Friedmann 2006]

Substrates and products:
- succinyl-CoA + (S)-citramalate -> succinate + (S)-citramalyl-CoA (2fold higher activity than with (S)-malate); Chloroflexus aurantiacus, Chloroflexus aurantiacus DSM Z 636 [Friedmann 2006]
- succinyl-CoA + (S)-malate <=> succinate + (S)-malyl-CoA (no activity with (R)-malate. Succinyl-CoA is the only CoA donor found so far which could not be substituted by propionyl-CoA, malonyl-CoA, or acetyl-CoA); Chloroflexus aurantiacus, Chloroflexus aurantiacus DSM Z 636 [Friedmann 2006]
- succinyl-CoA + itaconate -> succinate + ? (12% of the activity compared to (S)-malate); Chloroflexus aurantiacus, Chloroflexus aurantiacus DSM Z 636 [Friedmann 2006]

Inhibitors (-):
- Borohydride (no inactivation by 0.1 mM borohydride is recorded in the test with and without succinyl-CoA, and nearly 85% of the activity is retained when the enzyme is preincubated with 10 mM hydroxylamine for 10 min in the presence of 2 mM succinyl-CoA. This suggests that no reactive enzyme-CoA intermediate is present. Inactivation with 10 mM borohydride decreases activity to 28% in the presence of 2 mM succinyl-CoA); Chloroflexus aurantiacus [Friedmann 2006]

KM:
- 0.5 mM for succinyl-CoA (55°C, pH not specified in the publication, recombinant enzyme); Chloroflexus aurantiacus [Friedmann 2006]
- 1.1 mM for (S)-citramalate (55°C, pH not specified in the publication, recombinant enzyme); Chloroflexus aurantiacus [Friedmann 2006]
- 1.3 mM for (S)-malate (55°C, pH not specified in the publication, recombinant enzyme); Chloroflexus aurantiacus [Friedmann 2006]

kcat:
- 11.4 s-1 for (S)-malate (55°C, pH not specified in the publication, recombinant enzyme); Chloroflexus aurantiacus [Friedmann 2006]
- 11.4 s-1 for succinyl-CoA (55°C, pH not specified in the publication, recombinant enzyme); Chloroflexus aurantiacus [Friedmann 2006]

Specific activity:
- 7.5 µmol/min/mg (55°C, pH not specified in the publication, recombinant enzyme); Chloroflexus aurantiacus [Friedmann 2006]

Function:
- physiological function (the enzyme is part of the 3-hydroxypropanoate cycle for carbon assimilation); Chloroflexus aurantiacus [Friedmann 2006]

Subunits:
- x * 6000 + x * 44000, (alphabeta)n complex, SDS-PAGE; Chloroflexus aurantiacus [Friedmann 2006]

Molecular weight:
- 44000 Da (x * 6000 + x * 44000, (alphabeta)n complex, SDS-PAGE); Chloroflexus aurantiacus [Friedmann 2006]
- 550000 Da (gel filtration); Chloroflexus aurantiacus [Friedmann 2006]
- 6000 Da (x * 6000 + x * 44000, (alphabeta)n complex, SDS-PAGE); Chloroflexus aurantiacus [Friedmann 2006]

pH optimum:
- 6.5 (assay at); Chloroflexus aurantiacus [Friedmann 2006]

Temperature optimum:
- 55 °C (assay at); Chloroflexus aurantiacus [Friedmann 2006]

Storage:
- 4°C, Tris buffer, pH 7, containing 100 mM KCl, 1 week, stable; Chloroflexus aurantiacus [Friedmann 2006]
- frozen, stable for several weeks with 10% glycerol (v/v); Chloroflexus aurantiacus [Friedmann 2006]

Cloning:
- heterologously expressed in Escherichia coli; Chloroflexus aurantiacus [Friedmann 2006]

Names used:
- SmtAB; Chloroflexus aurantiacus [Friedmann 2006]
- succinyl-CoA:L-malate coenzyme A transferase; Chloroflexus aurantiacus [Friedmann 2006]

References:
[Friedmann 2006] Friedmann, S.; Steindorf, A.; Alber, B.E.; Fuchs, G. Properties of succinyl-coenzyme A:L-malate coenzyme A transferase and its role in the autotrophic 3-hydroxypropionate cycle of Chloroflexus aurantiacus (2006), J. Bacteriol., 188, 2646-2655.